Nfkb1 (nuclear factor of kappa light polypeptide gene enhancer in B cells 1, p105)
Mus musculus, PhosphoSitePlus regulatory sites

Protein type: DNA-binding; Transcription factor
UniProt: P25799

Modified sites with a known effect (4):
- S240 phosphorylation: VSDAIYDsKAPNASN | domain RHD_DNA_bind | function: molecular association, regulation; protein conformation | process: transcription, altered | other binding: DNA (disrupted) | PMID 29873020
- S246 phosphorylation: DSKAPNAsNLKIVRM | function: molecular association, regulation; protein conformation | process: transcription, altered | other binding: DNA (disrupted) | PMID 29873020
- S326 phosphorylation: VNITKPAsVFVQLRR | domain RHD_dimer | function: molecular association, regulation; protein conformation | process: transcription, induced; transcription, altered | protein binding: p53 (induced) | note: regulates MALAT1 expression | PMID 29873020; 30940658
- S335 phosphorylation: FVQLRRKsDLETSEP | domain RHD_dimer | function: molecular association, regulation; protein conformation | process: transcription, altered | protein binding: NFkB-p105 (disrupted) | other binding: DNA (disrupted) | PMID 29873020
